Nitrogen Metabolism in Escherichia coli 'BL21-Gold(DE3)pLysS AG'
Subsystem of iECBD_1354, a genome-scale metabolic model of Escherichia coli 'BL21-Gold(DE3)pLysS AG'. It holds 13 reactions and 16 genes.

1. 4-(2-Aminoethyl)-1,2-benzenediol:oxygen oxidoreductase(deaminating)(flavin-containing) (42A12BOOXpp), EC 1.4.3.4, 1.4.9.2, 1.4.3.21, 1.4.99.4
   Dopamine + H2O + O2 -> 3,4-Dihydroxyphenylacetaldehyde + Hydrogen peroxide + Ammonium  (periplasm)
   Genes: tynA

2. Allantoinase (ALLTN), EC 3.5.2.5
   Allantoin + H2O -> Allantoate + H+  (cytosol)
   Genes: ECBD_3146

3. Cyanate aminohydrolase (CYNTAH), EC 4.2.1.104
   Cyanate + 3 H+ + Bicarbonate -> 2 CO2 + Ammonium  (cytosol)
   Genes: ECBD_3317

4. NADH:flavorubredoxin oxidoreductase (NHFRBO), EC 1.7.1.14
   H+ + NADH + 2 Nitric oxide -> H2O + Nitrous oxide + NAD+  (cytosol)
   Genes: ECBD_1015 and ECBD_1014

5. Nitrate reductase (Ubiquinol-8) (NO3R1bpp)
   Nitrate [periplasm] + Ubiquinol-8 [cytosol] -> H2O [periplasm] + Nitrite [periplasm] + Ubiquinone-8 [cytosol]
   Genes: (ECBD_1457 and ECBD_1454) and ECBD_1458 and ECBD_1455 and ECBD_1456

6. Nitrite Reductase (Ubiquinole-8, periplasm) (NTRIR3pp)
   2 H+ [periplasm] + Nitrite [periplasm] + 3 Ubiquinol-8 [cytosol] -> 2 H2O [periplasm] + Ammonium [periplasm] + 3 Ubiquinone-8 [cytosol]
   Genes: ECBD_3962 and ECBD_3961 and ECBD_3960 and ECBD_3959

7. Nitrite Reductase (Menaquinole-8, periplasm) (NTRIR4pp)
   2 H+ [periplasm] + 3 Menaquinol 8 [cytosol] + Nitrite [periplasm] -> 2 H2O [periplasm] + 3 Menaquinone 8 [cytosol] + Ammonium [periplasm]
   Genes: ECBD_3962 and ECBD_3961 and ECBD_3960 and ECBD_3959

8. Nitrate reductase (Menaquinol-8) (periplasm) (NO3R2bpp), EC 1.7.99.4
   Menaquinol 8 [cytosol] + Nitrate [periplasm] -> H2O [periplasm] + Menaquinone 8 [cytosol] + Nitrite [periplasm]
   Genes: (ECBD_1457 and ECBD_1454) and ECBD_1458

9. Nitric oxide dioxygenase (NODOx), EC 1.14.12.17
   NADH + 2 Nitric oxide + 2 O2 -> H+ + NAD+ + 2 Nitrate  (cytosol)
   Genes: ECBD_1132

10. Nitric oxide dioxygenase (NODOy), EC 1.14.12.17
   NADPH + 2 Nitric oxide + 2 O2 -> H+ + NADP+ + 2 Nitrate  (cytosol)
   Genes: ECBD_1132

11. Phenethylamine oxidase (PEAMNOpp), EC 1.4.3.4, 1.4.3.22, 1.4.3.21, 1.4.3.6
   H2O + O2 + Phenethylamine -> Hydrogen peroxide + Ammonium + Phenylacetaldehyde  (periplasm)
   Genes: tynA

12. Ureidoglycolate hydrolase (UGLYCH), EC 3.5.3.19, 3.5.1.116
   H2O + 2 H+ + (-)-Ureidoglycolate -> CO2 + Glyoxylate + 2 Ammonium  (cytosol)
   Genes: ECBD_3152

13. Tyramine:oxygen oxidoreductase(deaminating)(flavin-containing) (periplasm) (TYROXDApp), EC 1.4.3.4, 1.4.3.22, 1.4.9.2, 1.4.3.21, 1.4.99.4
   H2O + O2 + Tyramine -> 4-Hydroxyphenylacetaldehyde + Hydrogen peroxide + Ammonium  (periplasm)
   Genes: tynA